Pathway figure: The mechanism by which M1 sEVs enhance palatal suture expansion
Paper: Extracellular vesicles derived from M1 macrophages enhance rat midpalatal suture expansion by promoting initial bone turnover and inflammation. Yi Liu, et al. Prog Orthod. 2023;24(6):34. PMC10475451, F6
Automatic matches of the figure's words to Homo sapiens gene names (unchecked): CD40, ARHGEF7, ASCC1, H3P40, RELA, SYT1, GORASP1, WNK1, TNFSF11, NFKB1

Caption: Schematic illustration of the mechanism by which M1 sEVs enhance palatal suture expansion. M1 sEVs promote the early inflammatory state by increasing the content of RANKL and promoting the formation of osteoclasts, thus increasing the effect of bone turnover. They also promote the activation of the NF-κB signaling pathway in the palatal region by increasing the content of p65 protein
